Reaction: heptadecanoyl-CoA + diphosphate + AMP = heptadecanoate + ATP + CoA
Mass and charge balanced.
Compounds:
- heptadecanoyl-CoA (MNXM1104779; chebi:74307), C38H64N7O17P3S, charge -4, SMILES CCCCCCCCCCCCCCCCC(=O)SCCNC(=O)CCNC(=O)[C@H](O)C(C)(C)COP(=O)([O-])OP(=O)([O-])OC[C@H]1O[C@@H](N2C=NC3=C2N=CN=C3N)[C@H](O)[C@@H]1OP(=O)([O-])[O-]
- diphosphate (MNXM11; chebi:33019), HO7P2, charge -3, SMILES [H]OP(=O)([O-])OP(=O)([O-])[O-]
- AMP (MNXM728294; chebi:456215), C10H12N5O7P, charge -2, SMILES NC1=NC=NC2=C1N=CN2[C@@H]1O[C@H](COP(=O)([O-])[O-])[C@@H](O)[C@H]1O
- heptadecanoate (MNXM11802; chebi:32366), C17H33O2, charge -1, SMILES CCCCCCCCCCCCCCCCC(=O)[O-]
- ATP (MNXM3; chebi:30616), C10H12N5O13P3, charge -4, SMILES NC1=NC=NC2=C1N=CN2[C@@H]1O[C@H](COP(=O)([O-])OP(=O)([O-])OP(=O)([O-])[O-])[C@@H](O)[C@H]1O
- CoA (MNXM727276; chebi:57287), C21H32N7O16P3S, charge -4, SMILES CC(C)(COP(=O)([O-])OP(=O)([O-])OC[C@H]1O[C@@H](N2C=NC3=C2N=CN=C3N)[C@H](O)[C@@H]1OP(=O)([O-])[O-])[C@@H](O)C(=O)NCCC(=O)NCCS

The same reaction in each source database:
- BiGG: AMP C10H12N5O7P + Diphosphate + Heptadecanoyl coa = ATP C10H12N5O13P3 + Coenzyme A + Heptadecanoate  C170  C17H33O2
- BiGG: AMP C10H12N5O7P + Diphosphate + Heptadecanoyl coa = Coenzyme A + ATP C10H12N5O13P3 + Heptadecanoate  C170  C17H33O2
- Rhea: heptadecanoate + ATP + CoA = heptadecanoyl-CoA + AMP + diphosphate
- VMH: ATP + Coenzyme A + margarate => AMP + Diphosphate + heptadecanoyl coa

Names: Fatty-acid--CoA ligase; Long-Chain-Fatty-Acid Coenzyme A Ligase

Source identifiers: BiGG FACOAL170, BiGG HMR_2954, Rhea 44084, VMH FACOAL170, VMH HMR_2954
MetaNetX MNXR191016
